The Lantibiotic Immunity Protein/Serine Connector (LIP/SIP) Family (TC 9.A.29)
============================================================

Transporter Classification Database family. Class 9: Incompletely Characterized Transport Systems; subclass 9.A: Recognized transporters of unknown biochemical mechanism.

LanG may or may not function with LanEF ( an ABC antibiotic exporter; TC 3.A.1.131.2) (Okuda et al., 2010). HIV-1 Nef and the unrelated mouse leukaemia virus glycosylated Gag (glycoGag) proteins strongly enhance the infectivity of HIV-1 virions produced in certain cell types in a clathrin-dependent manner. Usami et al. 2015 showed that Nef and glycoGag prevent the incorporation of the multipass transmembrane proteins serine incorporator 3 (SERINC3; TC# 9.A.29.3.4) and SERINC5 into HIV-1 virions to an extent that correlates with infectivity enhancement. Silencing of both SERINC3 and SERINC5 precisely phenocopied the effects of Nef and glycoGag on HIV-1 infectivity. The infectivity of nef-deficient virions increased more than 100-fold when produced in double-knockout human CD4+ T cells that lacked both SERINC3 and SERINC5, and re-expression experiments confirmed that the absence of SERINC3 and SERINC5 accounted for the infectivity enhancement. Furthermore, SERINC3 and SERINC5 together restricted HIV-1 replication, and this restriction was evaded by Nef. SERINC3 and SERINC5 are highly expressed in primary human HIV-1 target cells, and inhibiting their downregulation by Nef is a potential strategy to combat HIV/AIDS (Usami et al. 2015).